EC 1.7.1.1: nitrate reductase (NADH) (BRENDA) (part 2 of 7)

Reaction and mechanism:
- nitrite + NAD+ + H2O = nitrate + NADH + H+ (catalytic rate is determined by a combination of rates with no overall rate limiting individual process); Arabidopsis thaliana [Skipper 2001]
- nitrite + NAD+ + H2O = nitrate + NADH + H+ (hexa uni ping pong mechanism); Spinacia oleracea [De La Rosa 1981]
- nitrite + NAD+ + H2O = nitrate + NADH + H+ (random bi bi mechanism); Chlorella vulgaris [Howard 1981]
- nitrite + NAD+ + H2O = nitrate + NADH + H+ (two-site ping-pong mechanism); Cucurbita pepo [Campbell 1978]

Natural substrates and products:
- constitutive nitrate reductase; Bradyrhizobium sp., Bradyrhizobium sp. 750 [Chamber-Perez 2002]
- effect of nitrate, ammonium, light and a plastidic factor on the appearance of multiple forms of nitrate reductase; Sinapis alba [Schuster 1989]
- in extracts of algae grown under either constant dimlight or light-dark cycle, the activity of nitrate reductase exhibits a daily rhythm, peaking at midday phase as does photosynthesis; Agarophyton tenuistipitatum [Lopes 2002]
- induced by nitrate; Zea mays [Gowri 1989]
- induction by nitrate and cytokinin; Agrostemma githago [Kende 1972]
- key enzyme of nitrogen metabolism in higher plants; Nicotiana tabacum [Vaucheret 1989]
- minor role of enzyme in the regulation of nitrate assimilation pathway; Ogataea angusta [Navarro 2003]
- the enzyme could have a role in iron assimilation; Cucurbita maxima [Redinbaugh 1983]
- the nitrate reductase interacts with the crARC in Chlamydomonas reinhardtii; Chlamydomonas reinhardtii [Llamas 2017]
- nitrate + NADH + H+ -> nitrite + NAD+ + H2O; Hordeum vulgare, Arabidopsis thaliana [Sicher 2008, Lambeck 2010]
- nitrate + NADH + H+ -> nitrite + NAD+ + H2O (the enzyme is involved in the reduction of NO3- to nitrite at the initial step of denitrification); Fusarium oxysporum, Fusarium oxysporum JCM 11502 [Fujii 2008]
- nitrate + NADH + H+ <=> nitrite + NAD+; Chlamydomonas reinhardtii, Homo sapiens, Agarophyton chilense [Llamas 2017, Chow 2013]
- nitrate + NADH -> nitrite + NAD+ + H2O (the enzyme catalyzes the regulated and rate-limiting step in the utilization of inorganic nitrogen by higher plants); Spinacia oleracea [Barber 2001]

Substrates and products:
- NADH-diaphorase activity; Spinacia oleracea [De La Rosa 1977, Castillo 1976]
- enzyme additionally reduces nitrite, reaction of EC 1.7.1.15; Arabidopsis thaliana [Mohn 2019]
- no activity with coenzyme Q10 and plastoquinone; Cucurbita pepo [Smarrelli 1979]
- partial activities reside on functionally independent domains; Chlorella vulgaris [Solomonson 1987]
- the isolated flavin-containing domain is capable of reducing cytochrome b5 directly; Spinacia oleracea [Quinn 1996]
- 2 ferricyanide + NADH -> 2 ferrocyanide + NAD+ + H+; Cucurbita pepo, Chlorella sp., Chlorella sp. Berlin, Spinacia oleracea, Chlorella vulgaris, Hordeum vulgare, Zea mays, Arabidopsis thaliana [Smarrelli 1979, Solomonson 1972, Barber 1990, Kay 1986, Solomonson 1987, Solomonson 1986b, Oji 1985, Trimboli 1996, Barber 2001, Barber 2002, Barbier 2005]
- 2 ferricytochrome c + NADH -> 2 ferrocytochrome c + NAD+ + H+; Spinacia oleracea, Chlorella sp., Chlorella sp. Berlin, Chlorella vulgaris, Oryza sativa, Zea mays, Hordeum vulgare, Rhodobacter capsulatus, Rhodobacter capsulatus E1F1, Neopyropia yezoensis [De La Rosa 1981, Solomonson 1972, Barber 1990, Kay 1986, Solomonson 1987, Leong 1980, Wallace 1975, Solomonson 1986b, Oji 1985, Blasco 1997, Nakamura 1993, Barber 2002]
- benzoquinone + NADH -> benzoquinol + NAD+; Cucurbita pepo [Smarrelli 1979]
- bromophenol blue + nitrate -> ? + nitrite; Cucurbita sp. [Campbell 1986]
- FADH2 + nitrate -> FAD + nitrite; Zea mays, Auxenochlorella pyrenoidosa, Hordeum vulgare, Glycine max [Wallace 1975, Schloemer 1973, Oji 1985, Jolly 1976]
- flavin hydroquinone + nitrate -> ? + nitrite; Spinacia oleracea [Barber 1990]
- FMNH2 + nitrate -> FMN + nitrite; Hordeum vulgare, Oryza sativa, Spinacia oleracea, Neopyropia yezoensis [Kuo 1980, Kadam 1974, De La Rosa 1977, Castillo 1976, Oji 1985, Nakamura 1993]
- menadione + NADH -> reduced menadione + NAD+; Cucurbita pepo [Smarrelli 1979]
- methylene blue + NADH -> reduced methylene blue + NAD+; Cucurbita pepo [Smarrelli 1979]
- NADH + BrO3- -> NAD+ + ?; Spinacia oleracea [Barber 1990]
- NADH + ClO3- -> NAD+ + ?; Spinacia oleracea [Barber 1990]
- NADH + IO3- -> NAD+ + ?; Spinacia oleracea [Barber 1990]
- NADH + nitrate + H+ -> NAD+ + H2O + nitrite; Emiliania huxleyi [Iwamoto 2003]
- NADH + nitrate + H+ -> NAD+ + nitrite + H2O; Solanum lycopersicum [Lo Piero 2003]
- nitrate + NADH -> nitrite + NAD+ + H2O; Glycine max, Zea mays, Hordeum vulgare, Chlorella vulgaris, Spinacia oleracea, Cucurbita pepo, Triticum aestivum, Oryza sativa, Agrostemma githago, Auxenochlorella pyrenoidosa, Chlorella sp., Chlorella sp. Berlin, Cucurbita maxima, Solanum lycopersicum, Nicotiana tabacum, Ankistrodesmus braunii, Thalassiosira pseudonana, Cucurbita sp., Pisum arvense, Suaeda maritima, Cucumis sativus, Capsicum frutescens, Raphanus sativus, Brassica oleracea, Lemna minor, Amaranthus hybridus, Chenopodium album, [Chlorella] fusca, Skeletonema costatum, Dunaliella tertiolecta, Skeletonema tropicum, Thalassiosira antarctica, Phaeocystis antarctica, Amaranthus tricolor, Sinapis alba, Nicotiana plumbaginifolia, Bradyrhizobium sp., Bradyrhizobium sp. 750, Gossypium hirsutum, Arabidopsis thaliana, Rhodobacter capsulatus, Rhodobacter capsulatus E1F1, Neopyropia yezoensis, Agarophyton tenuistipitatum, Saccharomyces cerevisiae, Phragmites australis, Glyceria maxima, Triticum turgidum subsp. durum, Lactuca sativa, Brassica juncea, Ulva sp., Mycobacterium tuberculosis, Lupinus albus, Helianthus annuus [Streit 1985, Gowri 1989, Min Kuo 1982, Howard 1982, Howard 1981, De La Rosa 1981, Kuo 1980, Wray 1979, Giri 1979, Smarrelli 1979, Sherrard 1979, Maldonado 1978, Jolly 1978, Campbell 1978, Solomonson 1975, Kadam 1974, Kende 1972, Vennesland 1971, Solomonson 1972, Smarrelli 1983, Ferrario 1983, Jawali 1983, Redinbaugh 1983, Datta 1983, Daniel-Vedele 1989]
- nitrate + NADH -> nitrite + NAD+ + H2O; further papers [Vaucheret 1989, Barber 1989, Balanidin 1986, Solomonson 1986a, Jawali 1984, Aryan 1984, Smarrelli 1980, Echevarria 1984, Aryan 1985, Jones 1985, Trinity 1991, Long 1990, Barber 1990, Kubo 1988, Barber 1987, Oji 1987, Kay 1986, Campbell 1986, Batt 1983, Solomonson 1987, Poulle 1987, Leong 1980, Maldonado 1982, Aryan 1983, Palacian 1974]
- nitrate + NADH -> nitrite + NAD+ + H2O; further papers [Wallace 1975, De La Rosa 1977, Wray 1981, Maurino 1986, Billard 1982, Kuo 1982, Leong 1982, Schloemer 1973, Hageman 1971, Zumft 1970, Sorger 1986, Gao 2000, Sane 1987, Schuster 1989, Castillo 1976, Solomonson 1986b, Fido 1987, Nakagawa 1984, Campbell 1983, Nakagawa 1985, Fido 1984, Redinbaugh 1985, Oji 1985, Moureaux 1989, Hyde 1990]
- nitrate + NADH -> nitrite + NAD+ + H2O; further papers [Chamber-Perez 2002, Jolly 1976, Tischler 1978, Skipper 2001, Blasco 1997, Lim 2001, Trimboli 1996, Quinn 1996, Barber 2001, Kanayama 1999, Nakamura 1993, Lopes 2002, Su 1997, Gao 1993, Sherameti 2005, Quan 2005, Reda 2006, Munzarova 2006, Carillo 2005, Barbier 2005, Dubois 2005, Fan 2006, Nathawat 2005, Lartigue 2005, Sohaskey 2005]
- nitrate + NADH -> nitrite + NAD+ + H2O; further papers [Correia 2005, Sinnige 2005, Debouba 2006, Provan 2006]
- nitrate + NADH => nitrite + NAD+ + H2O; Tetraselmis gracilis [Rigobello-Masini 2006]
- nitrate + NADPH -> nitrite + NADP+ + H2O (much more active with NADH); Glycine max [Streit 1985]
- nitrate + NADPH -> nitrite + NADP+ + H2O (no activity); Hordeum vulgare, Cucurbita pepo, Neopyropia yezoensis [Kuo 1980, Smarrelli 1979, Nakamura 1993]
- nitrite + NADH -> nitric oxide + NAD+ + H2O; Nicotiana tabacum [Provan 2006]
- oxidized 2,6-dichlorophenolindophenol + NADH + H+ <=> reduced 2,6-dichlorophenolindophenol + NAD+; Chlorella sp., Chlorella sp. Berlin, Spinacia oleracea, Rhodobacter capsulatus [Solomonson 1972, Barber 1990, Blasco 1997]
- oxidized 2,6-dichlorophenolindophenol + NADH -> ? + NAD+; Chlorella sp., Chlorella sp. Berlin, Spinacia oleracea, Hordeum vulgare, Rhodobacter capsulatus, Rhodobacter capsulatus E1F1 [Solomonson 1972, Barber 1990, Oji 1985, Blasco 1997]
- reduced bromophenol blue + nitrate -> bromophenol blue + nitrite; Rhodobacter capsulatus, Rhodobacter capsulatus E1F1 [Blasco 1997]
- reduced flavin + nitrate -> ? + nitrite; Chlorella vulgaris [Solomonson 1987]
- reduced methyl viologen + nitrate -> methyl viologen + nitrite; Hordeum vulgare, Triticum aestivum, Spinacia oleracea, Thalassiosira pseudonana, Chlorella vulgaris, Oryza sativa, Auxenochlorella pyrenoidosa, Rhodobacter capsulatus, Rhodobacter capsulatus E1F1, Neopyropia yezoensis, Arabidopsis thaliana [Kuo 1980, Sherrard 1979, Barber 1989, Smarrelli 1980, Barber 1990, Solomonson 1987, Leong 1982, Schloemer 1973, Solomonson 1986b, Oji 1985, Blasco 1997, Nakamura 1993, Pollock 2002, Mohn 2019]

References:
[Streit 1985] Streit, L.; Nelson, R.S.; Harper, J.E. Nitrate reductases from wild-type and nr1-mutant soybean (Glycine max L. merr.) leaves (1985), Plant Physiol., 78, 80-84.
[Gowri 1989] Gowri, G.; Campbell, W.H. cDNA clones for corn leaf NADH:nitrate reductase and chloroplast NAD(P)+:glyceraldehyde-3-phosphate dehydrogenase (1989), Plant Physiol., 90, 792-798.
[Min Kuo 1982] Min Kuo, T.; Somers, D.A.; Kleinhofs, A.; Warner, R.L. NADH-nitrate reductase in barley leaves. Identification and amino acid composition of subunit protein (1982), Biochim. Biophys. Acta, 708, 75-81.
[Howard 1982] Howard, W.D.; Solomonson, L.P. Quaternary structure of assimilatory NADH:nitrate reductase from Chlorella (1982), J. Biol. Chem., 257, 10243-10250.
[Howard 1981] Howard, W.D.; Solomonson, L.P. Kinetic mechanism of assimilatory NADH:nitrate reductase from Chlorella (1981), J. Biol. Chem., 256, 12725-12730.
[De La Rosa 1981] De La Rosa, F.F.; Palacian, E. Spinach nitrate reductase. Kinetic studies of NADH-diaphorase (1981), Plant Sci. Lett., 21, 1-8.
[Kuo 1980] Kuo, T.; Kleinhofs, A.; Warner, R.L. Purification and partial characterization of nitrate reductase from barley leaves (1980), Plant Sci. Lett., 17, 371-381.
[Wray 1979] Wray, J.L.; Small, I.S.; Brown, J. A model for the subunit composition of higher-plant NADH-nitrate reductase (1979), Biochem. Soc. Trans., 7, 739-741.
[Giri 1979] Giri, L.; Ramadoss, C.S. Physical studies on assimilatory nitrate reductase from Chlorella vulgaris (1979), J. Biol. Chem., 254, 11703-11712.
[Smarrelli 1979] Smarrelli, J.; Campbell, W.H. NADH dehydrogenase activity of higher plant nitrate reductase (NADH) (1979), Plant Sci. Lett., 16, 139-147.
[Sherrard 1979] Sherrard, J.H.; Dalling, M.J. In vitro stability of nitrate reductase from wheat leaves (1979), Plant Physiol., 63, 346-353.
[Maldonado 1978] Maldonado, J.M.; Notton, B.A.; Hewitt, E.J. Inhibitory effects of ferrocytochrome c on NADH-nitrate reductase activity of spinach (Spinacia oleracea L.) (1978), Plant Sci. Lett., 13, 143-150.
[Jolly 1978] Jolly, S.O.; Tolbert, N.E. NADH-nitrate reductase inhibitor from soybean leaves (1978), Plant Physiol., 62, 197-203.
[Campbell 1978] Campbell, W.H.; Smarrelli, J. Purification and kinetics of higher plant NADH:nitrate reductase (1978), Plant Physiol., 61, 611-616.
[Solomonson 1975] Solomonson, L.P.; Lorimer, G.H.; Hall, R.L.; Borchers, R.; Bailey, J.L. Reduced nicotinamide adenine dinucleotide-nitrate reductase of Chlorella vulgaris. Purification, prosthetic groups, and molecular properties (1975), J. Biol. Chem., 250, 4120-4127.
[Kadam 1974] Kadam, S.S.; Gandhi, A.P.; Sawhney, S.K.; Naik, M.S. Inhibitor of nitrate reductase in the roots of rice seedlings and its effect on the enzyme activity in the presence of NADH (1974), Biochim. Biophys. Acta, 350, 162-170.
[Kende 1972] Kende, H.; Shen, T.C. Nitrate reductase in Agrostemma githago. Comparison of the inductive effects of nitrate and cytokinin (1972), Biochim. Biophys. Acta, 286, 118-125.
[Vennesland 1971] Vennesland, B.; Jetschmann, C. The nitrate reductase of chlorella pyrenoidosa (1971), Biochim. Biophys. Acta, 229, 554-564.
[Solomonson 1972] Solomonson, L.P.; Vennesland, B. Properties of a nitrate reductase of Chlorella (1972), Biochim. Biophys. Acta, 267, 544-557.
[Smarrelli 1983] Smarrelli, J.; Campbell, W.H. Heavy metal inactivation and chelator stimulation of higher plant nitrate reductase (1983), Biochim. Biophys. Acta, 742, 435-445.
[Ferrario 1983] Ferrario, S.; Hirel, B.; Gadal, P. Immuno chemical characterization of nitrate reductase from spinach leaves and roots (1983), Biochem. Biophys. Res. Commun., 113, 733-737.
[Jawali 1983] Jawali, N.; Sane, P.V. Mechanism of reactivation of cyanide-inactivated nitrate reductase by flavins in light (1983), FEBS Lett., 158, 213-216.
[Redinbaugh 1983] Redinbaugh, M.G.; Campbell, W.H. Reduction of ferric citrate catalyzed by NADH:nitrate reductase (1983), Biochem. Biophys. Res. Commun., 114, 1182-1188.
[Datta 1983] Datta, N.; Rao, L.V.M.; Guha-Mukherjee, S.; Sopory, S.K. Activation and stabilization of nitrate reductase by NADH in wheat and maize (1983), Phytochemistry, 22, 821-824.
[Daniel-Vedele 1989] Daniel-Vedele, F.; Dorbe, M.F.; Caboche, M.; Rouze, P. Cloning and analysis of the tomato nitrate reductase-encoding gene: protein domain structure and amino acid homologies in higher plants (1989), Gene, 85, 371-380.
[Vaucheret 1989] Vaucheret, H.; Vincentz, M.; Kronenberger, J.; Caboche, M.; Rouze, P. Molecular cloning and characterisation of the two homologous genes coding for nitrate reductase in tobacco (1989), Mol. Gen. Genet., 216, 10-15.
[Barber 1989] Barber, M.J.; Notton, B.A.; Kay, C.J.; Solomonson, L.P. Chloride inhibition of spinach nitrate reductase (1989), Plant Physiol., 90, 70-94.
[Balanidin 1986] Balanidin, T.; Fernandez, V.M.; Aparicio, P.J. Characterization of the reversible inactivation of Ankistrodesmus braunii nitrate reductase by hydroxylamine (1986), Plant Physiol., 82, 65-70.
[Solomonson 1986a] Solomonson, L.P.; McCreery, M.J. Radiation inactivation of assimilatory NADH:nitrate reductase from Chlorella. Catalytic and physical sizes of functional units (1986), J. Biol. Chem., 261, 806-810.
[Jawali 1984] Jawali, N.; Sane, P.V. Inhibition of the nitrate reductase complex from spinach by oxylamines (1984), Phytochemistry, 23, 225-228.
[Aryan 1984] Aryan, A.P.; Wallace, W.; Nicholas, D.J.D. Effects of NADH and thiol compounds on wheat leaf nitrate reductase (1984), Phytochemistry, 23, 719-721.
[Smarrelli 1980] Smarrelli, J.; Campbell, W.H. Activation of Thalassiosira pseudonana NADH: nitrate reductase (1980), Phytochemistry, 19, 1601-1605.
[Echevarria 1984] Echevarria, C.; Maurino, S.G.; Maldonado, J.M. Reversible inactivation of maize leaf nitrate reductase (1984), Phytochemistry, 23, 2155-2158.
[Aryan 1985] Aryan, A.P.; Wallace, W. Reversible inactivation of wheat leaf nitrate reductase by NADH, involving superoxide ions generated by the oxidation of thiols and FAD (1985), Biochim. Biophys. Acta, 827, 215-220.
[Jones 1985] Jones, P.W.; Mhuimhneachain, M.N. The activity and stability of wheat nitrate reductase in vitro (1985), Phytochemistry, 24, 385-392.
[Trinity 1991] Trinity, P.M.; Filner, P. Activation and inactivation of NADH nitrate reductase in tobacco XD cells (1991), Phytochemistry, 30, 69-71.
[Long 1990] Long, D.M.; Oaks, A. Stabilization of nitrate reductase in maize roots by chymostatin (1990), Plant Physiol., 93, 846-850.
[Barber 1990] Barber, M.J.; Notton, B.A. Spinach nitrate reductase (1990), Plant Physiol., 93, 537-540.
[Kubo 1988] Kubo, Y.; Ogura, N.; Nakagawa, H. Limited proteolysis of the nitrate reductase from spinach leaves (1988), J. Biol. Chem., 263, 19684-19689.
[Barber 1987] Barber, M.J.; Notton, B.A.; Solomonson, L.P. Oxidation-reduction midpoint potentials of the molybdenum center in spinach NADH:nitrate reductase (1987), FEBS Lett., 213, 372-374.
[Oji 1987] Oji, Y.; Ryoma, Y.; Wakiuchi, N.; Okamoto, S. Effect of inorganic orthophosphate on in vitro activity of NADH-nitrate reductase isolated from 2-row barley leaves (1987), Plant Physiol., 83, 472-474.
[Kay 1986] Kay, C.J.; Barber, M.J. Assimilatory nitrate reductase from Chlorella. Effect of ionic strength and pH on catalytic activity (1986), J. Biol. Chem., 261, 14125-14129.
[Campbell 1986] Campbell, W.H. Properties of bromophenol blue as an electron donor for higher plant NADH:nitrate reductase (1986), Plant Physiol., 82, 729-732.
[Batt 1983] Batt, R.G.; Wallace, W. A comparison of the effect of trypsin and a maize root proteinase on nitrate reductase and other enzymes from maize (1983), Biochim. Biophys. Acta, 744, 205-211.
[Solomonson 1987] Solomonson, L.P.; Mc Creery, M.J.; Kay, C.J.; Barber, M.J. Radiation inactivation analysis of assimilatory NADH:nitrate reductase. Apparent functional sizes of partial activities associated with intact and proteolytically modified enzyme (1987), J. Biol. Chem., 262, 8934-8939.
[Poulle 1987] Poulle, M.; Oaks, A.; Bzonek, P.; Goodfellow, V.J.; Solomonson, L.P. Characterization of nitrate reductases from corn leaves (Zea mays cv W64AxW182E) and Chlorella vulgaris (1987), Plant Physiol., 85, 375-378.
[Leong 1980] Leong, C.C.; Shen, T.C. Nitrate reductase inhibitor of rice plants (1980), Biochim. Biophys. Acta, 612, 245-252.
[Maldonado 1982] Maldonado, J.M.; Notton, B.A.; Hewitt, E.J. The reactivation of nitrate reductase from spinach (Spinacea oleracea L.) inactivated by NADH and cyanide: effects of peroxidase and associated systems (1982), Planta, 156, 289-294.
[Aryan 1983] Aryan, A.P.; Batt, R.G.; Wallace, W. The reactivation of nitrate reductase from spinach (Spinacia oleracea L.) Inactivated by NADH and cyanide: effects of peroxidase and associated systems (1983), Plant Physiol., 71, 582-587.
[Palacian 1974] Palacian, E.; De La Rosa, F.; Castillo, F.; Gomez-Moreno, C. Nitrate reductase from Spinacia oleracea. Reversible inactivation by NAD(P)H and by thiols (1974), Arch. Biochem. Biophys., 161, 441-447.
[Wallace 1975] Wallace, W. Effects of a nitrate reductase inactivating enzyme and NAD(P)H on the nitrate reductase from higher plants and Neurospora (1975), Biochim. Biophys. Acta, 377, 239-250.
[De La Rosa 1977] De La Rosa, F.F.; Castillo, F.; Palacian, E. Effects of denaturing agents on spinach nitrate reductase (1977), Phytochemistry, 16, 875-879.
[Wray 1981] Wray, J.L.; Kirk, D.W. Inhibition of NADH-nitrate reductase degradation in barley leaf extracts by leupeptin (1981), Plant Sci. Lett., 23, 207-213.
[Maurino 1986] Maurino, S.G.; Echevarria, C.; Mejias, J.A.; Vargas, M.A.; Maldonado, J.M. Properties of the in vivo nitrate reductase assay in maize, soybean, and spinach leaves (1986), J. Plant Physiol., 124, 123-130.
[Billard 1982] Billard, J.P.; Boucaud, J. Effect of sodium chloride on the nitrate reductase of Suaeda maritima var. macrocarpa (1982), Phytochemistry, 21, 1225-1228.
[Kuo 1982] Kuo, T.M.; Warner, R.L.; Kleinhofs, A. In vitro stability of nitrate reductase from barley leaves (1982), Phytochemistry, 21, 531-533.
[Leong 1982] Leong, C.C.; Shen, T.C. Action kinetics of the inhibition of nitrate reductase of rice plants (1982), Biochim. Biophys. Acta, 703, 129-133.
[Schloemer 1973] Schloemer, R.H.; Garrett, R.H. Partial purification of the NADH-nitrate reductase complex from Chlorella pyrenoidosa (1973), Plant Physiol., 51, 591-593.
[Hageman 1971] Hageman, R.H.; Hucklesby, D.P. Nitrate reductase from higher plants (1971), Methods Enzymol., 23A, 491-503.
[Zumft 1970] Zumft, W.G.; Aparicio, P.J.; Paneque, A.; Losada, M. Structural and functional role of FAD in the NADH-nitrate reducing system from Chlorella (1970), FEBS Lett., 9, 157-160.
[Sorger 1986] Sorger, G.; Gooden, D.O.; Earle, E.D.; McKinnon, J. NADH nitrate reductase and NAD(P)H nitrate reductase in genetic variants and regenerating callus of maize (1986), Plant Physiol., 82, 473-478.
[Gao 2000] Gao, Y.; Smith, G.J.; Alberte, R.S. Temperature dependence of nitrate reductase activity in marine phytoplankton: Biochemical analysis and ecological implications (2000), J. Phycol., 36, 304-313.
[Sane 1987] Sane, P.V.; Kumar, N.; Baijal, M.; Singh, K.K.; Kochhar, V.K. Activation of nitrate reductase by calcium and calmodulin (1987), Phytochemistry, 26, 1289-1291.
[Schuster 1989] Schuster, C.; Schmidt, S.; Mohr, H. Effect of nitrate, ammonium, light and a plastidic factor on the appearance of multiple forms of nitrate reductase in mustard (Sinapis alba L.) cotyledons (1989), Planta, 177, 74-83.
[Castillo 1976] Castillo, F.; De La Rosa, F.F.; Calero, F.; Palacian, E. Nitrate reductase from Spinacia oleracea. FAD and the inactivation by NAD (P) H (1976), Biochem. Biophys. Res. Commun., 69, 277-284.
[Solomonson 1986b] Solomonson, L.P.; Barber, M.J.; Robbins, A.P.; Oaks, A. Functional domains of assimilatory NADH:nitrate reductase from Chlorella (1986), J. Biol. Chem., 261, 11290-11294.
[Fido 1987] Fido, R.J. Purification of nitrate reductase from spinach (Spinacia oleracea L.) by immunoaffinity chromatography using a monoclonal antibody (1987), Plant Sci., 50, 111-115.
[Nakagawa 1984] Nakagawa, H.; Poulle, M.; Oaks, A. Characterization of nitrate reductase from corn leaves (Zea mays cv W64A * W182E) (1984), Plant Physiol., 75, 285-289.
[Campbell 1983] Campbell, J.M.; Wray, J.L. Purification of barley nitrate reductase and demonstration of nicked subunits (1983), Phytochemistry, 22, 2375-2382.
[Nakagawa 1985] Nakagawa, H.; Yonemura, Y.; Yamamoto, H.; Sato, T.; Ogura, N.; Sato, R. Spinach nitrate reductase. Purification, molecular weight, and subunit composition (1985), Plant Physiol., 77, 124-128.
[Fido 1984] Fido, R.J.; Notton, B.A. Spinach nitrate reductase: further purification and removal of nicked sub-units by affinity chromatography (1984), Plant Sci. Lett., 37, 87-91.
[Redinbaugh 1985] Redinbaugh, M.G.; Campbell, W.H. Quaternary structure and composition of squash NADH:nitrate reductase (1985), J. Biol. Chem., 260, 3380-3385.
[Oji 1985] Oji, Y.; Mamano, T.; Ryoma, Y.; Miki, Y.; Okamoto, S. Purification and characterization of NADH-nitrate reductase from leaves of 2-row barley, and its activity as affected by some metabolites (1985), J. Plant Physiol., 119, 247-256.
[Moureaux 1989] Moureaux, T.; Leydecker, M.T.; Meyer, C. Purification of nitrate reductase from Nicotiana plumbaginifolia by affinity chromatography using 5AMP-sepharose and monoclonal antibodies (1989), Eur. J. Biochem., 179, 617-620.
[Hyde 1990] Hyde, G.E.; Campbell, W.H. High-level expression in Escherichia coli of the catalytically active flavin domain of corn leaf NADH:nitrate reductase and its comparison to human NADH:cytochrome B5 reductase (1990), Biochem. Biophys. Res. Commun., 168, 1285-1291.
[Chamber-Perez 2002] Chamber-Perez, M.A.; Camacho, M.; Burgos R.de C.A.; Mercedes-Lucas, M.; Fernandez-Pascual, M.; Manclus, J.J.; Rosario de Felipe, M. Nitrate reductase isozymes in Bradyrhizobium sp. (Lupinus) bacteroids: localisation, biochemical and kinetic characteristics (2002), J. Plant Physiol., 159, 525-533.
[Jolly 1976] Jolly, S.O.; Campbell, W.; Tolbert, N.E. NADPH- and NADH-nitrate reductases from soybean leaves (1976), Arch. Biochem. Biophys., 174, 431-439.
[Tischler 1978] Tischler, C.R.; Purvis, A.C.; Jordan, W.R. Factors involved in in vitro stabilization of nitrate reductase from cotton (Gossypium ghirsutum L.) cotyledons (1978), Plant Physiol., 61, 714-717.
[Skipper 2001] Skipper, L.; Campbell, W.H.; Mertens, J.A.; Lowe, D.J. Pre-steady-state kinetic analysis of recombinant Arabidopsis NADH:nitrate reductase. Rate-limiting processes in catalysis (2001), J. Biol. Chem., 276, 26995-27002.
[Blasco 1997] Blasco, R.; Castillo, F.; Martinez-Luque, M. The assimilatory nitrate reductase from the phototrophic bacterium, Rhodobacter capsulatus E1F1, is a flavoprotein (1997), FEBS Lett., 414, 45-49.
[Lim 2001] Lim, B.S.; Holm, R.H. Bis(Dithiolene)molybdenum Analogues Relevant to the DMSO Reductase Enzyme Family: Synthesis, Structures, and Oxygen Atom Transfer Reactions and Kinetics (2001), J. Am. Chem. Soc., 123, 1920-1930.
[Trimboli 1996] Trimboli, A.J.; Quinn, G.B.; Smith, E.T.; Barber, M.J. Thiol modification and site directed mutagenesis of the flavin domain of spinach NADH:nitrate reductase (1996), Arch. Biochem. Biophys., 331, 117-126.
[Quinn 1996] Quinn, G.B.; Trimboli, A.J.; Prosser, I.M.; Barber, M.J. Spectroscopic and kinetic properties of a recombinant form of the flavin domain of spinach NADH:nitrate reductase (1996), Arch. Biochem. Biophys., 327, 151-160.
[Barber 2001] Barber, M.J.; Desai, S.K.; Marohnic, C.C. Assimilatory nitrate reductase: lysine 741 participates in pyridine nucleotide binding via charge complementarity (2001), Arch. Biochem. Biophys., 394, 99-110.
[Kanayama 1999] Kanayama, Y.; Kimura, K.; Nakamura, Y.; Ike, T. Purification and characterization of nitrate reductase from nodule cytosol of soybean plants (1999), Physiol. Plant., 105, 396-401.
[Nakamura 1993] Nakamura, Y.; Ikawa, T. Purification and properties of NADH: nitrate reductase from the red alga Porphyra yezoensis (1993), Plant Cell Physiol., 34, 1239-1249.
[Lopes 2002] Lopes, P.F.; Oliveira, M.d.C.; Colepicolo, P. Characterization and daily variation of nitrate reductase in Gracilaria tenuistipitata (Rhodophyta) (2002), Biochem. Biophys. Res. Commun., 295, 50-54.
[Su 1997] Su, W.; Mertens, J.A.; Kanamaru, K.; Campbell, W.H.; Crawford, N.M. Analysis of wild-type and mutant plant nitrate reductase expressed in the methylotrophic yeast Pichia pastoris (1997), Plant Physiol., 115, 1135-1143.
[Gao 1993] Gao, Y.; Smith, G.J.; Albert, R.S. Nitrate reductase from the marine diatom Skeletonema costatum. Biochemical and immunological characterization (1993), Plant Physiol., 103, 1437-1445.
[Barber 2002] Barber, M.J.; Desai, S.K.; Marohnic, C.C.; Hernandez, H.H.; Pollock, V.V. Synthesis and bacterial expression of a gene encoding the heme domain of assimilatory nitrate reductase (2002), Arch. Biochem. Biophys., 402, 38-50.
[Pollock 2002] Pollock, V.V.; Conover, R.C.; Johnson, M.K.; Barber, M.J. Bacterial expression of the molybdenum domain of assimilatory nitrate reductase: production of both the functional molybdenum-containing domain and the nonfunctional tungsten analog (2002), Arch. Biochem. Biophys., 403, 237-248.
[Navarro 2003] Navarro, F.J.; Perdomo, G.; Tejera, P.; Medina, B.; Machin, F.; Guillen, R.M.; Lancha, A.; Siverio, J.M. The role of nitrate reductase in the regulation of the nitrate assimilation pathway in the yeast Hansenula polymorpha (2003), FEMS Yeast Res., 4, 149-155.
[Iwamoto 2003] Iwamoto, K.; Shiraiwa, Y. Characterization of NADH: nitrate reductase from the coccolithophorid Emiliania huxleyi (Lohman) Hay & Mohler (Haptophyceae) (2003), Mar. Biotechnol., 5, 20-26.
[Lo Piero 2003] Lo Piero, A.R.; Cultrone, A.; Monachello, D.; Petrone, G. Different kinetic and regulatory properties of soluble and membrane-bound nitrate reductases in tomato leaves (2003), Plant Sci., 165, 139-145.
[Sherameti 2005] Sherameti, I.; Shahollari, B.; Venus, Y.; Altschmied, L.; Varma, A.; Oelmueller, R. The endophytic fungus Piriformospora indica stimulates the expression of nitrate reductase and the starch-degrading enzyme glucan-water dikinase in tobacco and Arabidopsis roots through a homeodomain transcription factor that binds to a conserved motif in their promoters (2005), J. Biol. Chem., 280, 26241-26247.
[Quan 2005] Quan, D.; Shim, J.H.; Kim, J.D.; Park, H.S.; Cha, G.S.; Nam, H. Electrochemical determination of nitrate with nitrate reductase-immobilized electrodes under ambient air (2005), Anal. Chem., 77, 4467-4473.
[Reda 2006] Reda, M.; Klobus, G. Modifications of the activity of nitrate reductase from cucumber roots (2006), Biol. Plant., 50, 42-47.
[Munzarova 2006] Munzarova, E.; Lorenzen, B.; Brix, H.; Vojtiskova, L.; Votrubova, O. Effect of NH4+/NO3- availability on nitrate reductase activity and nitrogen accumulation in wetland helophytes Phragmites australis and Glyceria maxima (2006), Environ. Exp. Bot., 55, 49-60.
[Rigobello-Masini 2006] Rigobello-Masini, M.; Masini, J.C.; Aidar, E. The profiles of nitrate reductase and carbonic anhydrase activity in batch cultivation of the marine microalgae Tetraselmis gracilis growing under different aeration conditions (2006), FEMS Microbiol. Ecol., 57, 18-25.
[Carillo 2005] Carillo, P.; Mastrolonardo, G.; Nacca, F.; Fuggi, A. Nitrate reductase in durum wheat seedlings as affected by nitrate nutrition and salinity (2005), Funct. Plant Biol., 32, 209-219.
[Barbier 2005] Barbier, G.G.; Campbell, W.H. Viscosity effects on eukaryotic nitrate reductase activity (2005), J. Biol. Chem., 280, 26049-26054.
[Dubois 2005] Dubois, V.; Botton, E.; Meyer, C.; Rieu, A.; Bedu, M.; Maisonneuve, B.; Mazier, M. Systematic silencing of a tobacco nitrate reductase transgene in lettuce (Lactuca sativa L.) (2005), J. Exp. Bot., 56, 2379-2388.
[Fan 2006] Fan, X.; Gordon-Weeks, R.; Shen, Q.; Miller, A.J. Glutamine transport and feedback regulation of nitrate reductase activity in barley roots leads to changes in cytosolic nitrate pools (2006), J. Exp. Bot., 57, 1333-1340.
[Nathawat 2005] Nathawat, N.S.; Kuhad, M.S.; Goswami, C.L.; Patel, A.L.; Kumar, R. Nitrogen-metabolizing enzymes: Effect of nitrogen sources and saline irrigation (2005), J. Plant Nutr., 28, 1089-1101.
[Lartigue 2005] Lartigue, J.; Sherman, T.D. Response of Enteromorpha sp. (Chlorophyceae) to a nitrate pulse: Nitrate uptake, inorganic nitrogen storage and nitrate reductase activity (2005), Mar. Ecol., 292, 147-157.
[Sohaskey 2005] Sohaskey, C.D. Regulation of nitrate reductase activity in Mycobacterium tuberculosis by oxygen and nitric oxide (2005), Microbiology, 151, 3803-3810.
[Correia 2005] Correia, M.J.; Fonseca, F.; Azedo-Silva, J.; Dias, C.; David, M.M.; Barrote, I.; Osorio, M.L.; Osorio, J. Effects of water deficit on the activity of nitrate reductase and content of sugars, nitrate and free amino acids in the leaves and roots of sunflower and white lupin plants growing under two nutrient supply regimes (2005), Physiol. Plant., 124, 61-70.
[Sinnige 2005] Sinnige, M.P.; Roobeek, I.; Bunney, T.D.; Visser, A.J.; Mol, J.N.; de Boer, A.H. Single amino acid variation in barley 14-3-3 proteins leads to functional isoform specificity in the regulation of nitrate reductase (2005), Plant J., 44, 1001-1009.
[Debouba 2006] Debouba, M.; Gouia, H.; Valadier, M.H.; Ghorbel, M.H.; Suzuki, A. Salinity-induced tissue-specific diurnal changes in nitrogen assimilatory enzymes in tomato seedlings grown under high or low nitrate medium (2006), Plant Physiol. Biochem., 44, 409-419.
[Provan 2006] Provan, F.; Haavik, J.; Lillo, C. The regulatory phosphorylated serine in full-length nitrate reductase is necessary for optimal binding to a 14-3-3 protein (2006), Plant Sci., 170, 394-398.
[Fujii 2008] Fujii, T.; Takaya, N. Denitrification by the fungus Fusarium oxysporum involves NADH-nitrate reductase (2008), Biosci. Biotechnol. Biochem., 72, 412-420.
[Sicher 2008] Sicher, R.C.; Bunce, J.A. Growth, photosynthesis, nitrogen partitioning and responses to CO(2) enrichment in a barley mutant lacking NADH-dependent nitrate reductase activity (2008), Physiol. Plant., 134, 31-40.
[Lambeck 2010] Lambeck, I.; Chi, J.C.; Krizowski, S.; Mueller, S.; Mehlmer, N.; Teige, M.; Fischer, K.; Schwarz, G. Kinetic analysis of 14-3-3-inhibited Arabidopsis thaliana nitrate reductase (2010), Biochemistry, 49, 8177-8186.
[Llamas 2017] Llamas, A.; Chamizo-Ampudia, A.; Tejada-Jimenez, M.; Galvan, A.; Fernandez, E. The molybdenum cofactor enzyme mARC moonlighting or promiscuous enzyme? (2017), Biofactors, 43, 486-494 .
[Chow 2013] Chow, F.; Pedersen, M.; Oliveira, M. Modulation of nitrate reductase activity by photosynthetic electron transport chain and nitric oxide balance in the red macroalga Gracilaria chilensis (Gracilariales, Rhodophyta) (2013), J. Appl. Phycol., 25, 1847-1853 .
[Mohn 2019] Mohn, M.A.; Thaqi, B.; Fischer-Schrader, K. Isoform-specific NO synthesis by Arabidopsis thaliana nitrate reductase (2019), Plants (Basel), 8, 67 .